MNXR171105: reaction in the MetaNetX namespace

Reaction: 2 oxidized [2Fe-2S]-[ferredoxin] + 4-amino-5-hydroxy-3-(all-trans-hexaprenyl)benzoate + H2O = 2 reduced [2Fe-2S]-[ferredoxin] + 4-amino-3-(all-trans-hexaprenyl)benzoate + O2
Not balanced or not checked.
Compounds:
- oxidized [2Fe-2S]-[ferredoxin] (MNXM1089881; rheaG:10000)
- 4-amino-5-hydroxy-3-(all-trans-hexaprenyl)benzoate (MNXM147779; chebi:142619), C37H54NO3, charge -1, SMILES CC(C)=CCC/C(C)=C/CC/C(C)=C/CC/C(C)=C/CC/C(C)=C/CC/C(C)=C/CC1=CC(C(=O)[O-])=CC(O)=C1N
- H2O (WATER; mnx:WATER), H2O, charge 0, SMILES [H]O[H]
- reduced [2Fe-2S]-[ferredoxin] (MNXM1089882; rheaG:10001)
- 4-amino-3-(all-trans-hexaprenyl)benzoate (MNXM147780; chebi:142618), C37H54NO2, charge -1, SMILES CC(C)=CCC/C(C)=C/CC/C(C)=C/CC/C(C)=C/CC/C(C)=C/CC/C(C)=C/CC1=CC(C(=O)[O-])=CC=C1N
- O2 (MNXM735438; chebi:15379), O2, charge 0, SMILES O=O

The same reaction in each source database:
- Rhea 58392: 4-amino-3-(all-trans-hexaprenyl)benzoate + 2 reduced [2Fe-2S]-[ferredoxin] + O2 + 2 H(+) = 4-amino-5-hydroxy-3-(all-trans-hexaprenyl)benzoate + 2 oxidized [2Fe-2S]-[ferredoxin] + H2O
